Organism: Pseudomonas aeruginosa PAO1
Location: Cytoplasmic Membrane
Specific function: ATP binding, ATPase activity

Protein: probable ATP-binding component of ABC transporter (PA1386)